Kinetic measurements of one enzymatic reaction
Bifidobacterium bifidum: endo-alpha-N-acetylgalactosaminidase (EC 3.2.1.97), nagBb (G5ELM1). Source: α-N-acetylgalactosaminidase from infant-associated bifidobacteria belonging to novel glycoside hydrolase family 129 is implicated in alternative mucin degradation pathway (PMID 22090027).
  forward direction; recombinant; 37 °C; kcat 47.6 ± 1.66 s^-1, kcat/Km(GalNAc-alpha1-Ser) 2.16e+04 M^-1 s^-1, Km(GalNAc-alpha1-Ser) 0.0022 ± 0.00011 M

Reaction: H2O + GalNAc-alpha1-Ser <-> L-Serine + N-Acetylgalactosamine (SABIO-RK)